MIS12: innate immunity interactions
Curated in InnateDB. Organism: Homo sapiens.

ZWINT interacts with MIS12 (physical association). affinity chromatography technology, PMID 15371340; affinity chromatography technology, PMID 15502821; affinity chromatography technology, PMID 20360068; affinity chromatography technology, PMID 15824131; anti tag coimmunoprecipitation, epithelial cell, embryonic kidney cell line, PMID 26186194